Pathway figure: Summary of ginsenoside biosynthesis in ginseng root by elicitation
Paper: Investigation of ginsenosides in different tissues after elicitor treatment in Panax ginseng. Ji Yeon Oh, et al. J Ginseng Res. 2014 Oct 15;38(4):270-277. PMC4213849, F6

Caption: Summary of ginsenoside biosynthesis in ginseng root by elicitation. Ginsenoside production is stimulated via mevalonate (MVA) pathway genes, which are upregulated by MJ signaling. MJ elicitation enhanced PPD-type ginsenosides, whereas chilling stress increased PPT-type ginsenosides. CAS, cycloartenol synthase; DDS, dammarenediol synthase; FPP, farnesyl diphosphate; FPS, farnesyl diphosphate synthase; HMGR, 3-hydroxy-3-methylglutaryl-CoA reductase; MJ, methyl jasmonate; MVA, mevalonic acid; PPD, protopanaxadiol; PPDS, PPD synthase (cytochrome P450); PPT, protopanaxatriol; PPTS, PPT synthase (cytochrome P450); SE, squalene epoxidase; SS, squalene synthase.
